Pathway figure: Calcium-mediated mechanisms of cystic expansion
Paper: Calcium-mediated mechanisms of cystic expansion. Shakila Abdul-Majeed, et al. Biochim Biophys Acta. ;1812(10):1281-1290. PMC3043160, F3
Possible Homo sapiens genes, matched automatically to the figure's text: AKT3, AKT1, PRKCD, PRKCG, PRKCB, PRKCH, KRIT1, NOS3, PRKCQ, PRKCE, PRKD3, PRKCZ, AKT2, PRKCA, PRKCI

Caption: Bending or activation of the cilia involves mechanosensory polycystin-1 and polycystin-2 complex, which results in biochemical synthesis of NO. The signaling pathway requires extracellular calcium influx (Ca2+), followed by activation of various calcium-dependent proteins including calmodulin (CaM) and protein kinase C (PKC). Together with PKB, CaM and PKC are important downstream molecular components to activate endothelial nitric oxide synthase (eNOS).
